il-10 anti-inflammatory signaling pathway
Signed pathway graph from BioCarta. Organism: Homo sapiens.
Genes (10): BLVRA, HMOX1, IL10, IL1A, IL6, JAK1, MAP2K6, MAP3K5, MAPK14, TNF

- CO2 represses transcription of (-) TNF; IL1A; IL6
- BLVRA activates or gives rise to (+) bilirubin
- HEME activates or gives rise to (+) BILIVERDIN
- IL-10/IL-10R/JAK1 is a complex of IL10, IL-10R/JAK1
- IL-10/IL-10R/JAK1 activates or gives rise to (+) MAP3K5
- MAP3K5 activates or gives rise to (+) MAP2K6
- MAP2K6 activates or gives rise to (+) MAPK14
- MAPK14 activates or gives rise to (+) MAPK14
- MAPK14 activates transcription of (+) HMOX1
- HMOX1 activates or gives rise to (+) BILIVERDIN
- BILIVERDIN activates or gives rise to (+) bilirubin
- bilirubin represses transcription of (-) TNF; IL1A; IL6
- IL6 promotes (+) inflammatory response (process)
- IL1A promotes (+) inflammatory response (process)
- TNF promotes (+) inflammatory response (process)